Possible Homo sapiens genes, matched automatically to the figure's text: INPP5D, TLR7, TLR6, CSF3, AKT1, TLR3, TLR8, IRF6, AKT2, AKT3, TLR2, TLR9, TLR10, CEBPB, TLR4, TLR5, TLR1

Caption: Proposed mechanism for miR-155-mediated myeloid leukemogenesis. Overexpression of miR-155 leads to the activation of the PI3K-Akt pathway through negative regulation of Src Homology 2 domain-containing Inositol-5-Phosphatase (SHIP1). SHIP1 is a phosphatase that mediates the conversion of phosphatidylinositol triphosphate (PIP3) to phosphatidylinositol diphosphate (PIP2). PIP3 normally acts as a docking site for signaling molecules in the PI3K-Akt pathway and helps relay the signal. Upon miR-155 overexpression and thus, SHIP1 downregulation, PIP3 level is increased, which leads to the activation of the PI3K-Akt pathway. Green arrows indicate increased, and red arrows decreased activity upon miR-155 overexpression.
Paper: Pathogenic microRNA’s in myeloid malignancies. Mona Khalaj, et al. Front Genet. 2014;5:361. PMC4237136, F2
Pathway figure: Proposed mechanism for miR-155-mediated myeloid leukemogenesis
